EC 3.5.1.77: N-carbamoyl-D-amino-acid hydrolase (BRENDA) (part 3 of 3)
Reaction: an N-carbamoyl-D-amino acid + H2O = a D-amino acid + NH3 + CO2

Bellini, R.G.; Coronado, M.A.; Paschoal, A.R.; Gaudencio do Rego, T.; Hungria, M.; Ribeiro de Vasconcelos, A.T.; Nicolas, M.F. Structural analysis of a novel N-carbamoyl-D-amino acid amidohydrolase from a Brazilian Bradyrhizobium japonicum strain in silico insights by molecular modelling, docking and molecular dynamics (2019), J. Mol. Graph. Model., 86, 35-42 .
Organisms: Bradyrhizobium japonicum, Bradyrhizobium japonicum CPAC 15, Bradyrhizobium japonicum SEMIA 5079
Protein: A0A023XI92 [Bradyrhizobium japonicum, Bradyrhizobium japonicum CPAC 15, Bradyrhizobium japonicum SEMIA 5079]
Natural substrates and products: N-carbamoyl-D-4-hydroxyphenylglycine + H2O -> D-4-hydroxyphenylglycine + NH3 + CO2 [Bradyrhizobium japonicum, Bradyrhizobium japonicum CPAC 15, Bradyrhizobium japonicum SEMIA 5079]
Substrates and products: modeling of the substrate specificity of the catalytic site. The amino acids Lys123, His125, Pro127, Cys172, Asp174 and Arg176 are responsible for recognition of ligand in the active binding site through several chemical associations, such as hydrogen bonds and hydrophobic interactions. Ligand-protein interactions, overview [Bradyrhizobium japonicum, Bradyrhizobium japonicum CPAC 15, Bradyrhizobium japonicum SEMIA 5079]
Function: evolution (the enzyme belongs to the amidohydrolase superfamily) [Bradyrhizobium japonicum]; intersubunit interactions and enzyme structure analysis, molecular modelling, docking and molecular dynamics, overview [Bradyrhizobium japonicum]
Subunits: homodimer (structural analysis and molecular dynamics simulations) [Bradyrhizobium japonicum]; homotetramer (structure modelling) [Bradyrhizobium japonicum]; a homotetrameric structure is obtained by homology modelling using structure of N-carbamoyl-D-amino-acid amidohydrolase from Agrobacterium radiobacter CCRC 14924 (PDB ID 1FO6), composed of chains A, B, C, and D, but structural analysis and the molecular dynamics simulations suggest that D-NCAase of Bradyrhizobium japonicum strain CPAC-15 has a homodimeric structure in solution. Intersubunit interactions and enzyme structure analysis, molecular modelling, docking and molecular dynamics, overview [Bradyrhizobium japonicum]
Cloning: gene BJS_06659, sequence comparisons and analysis [Bradyrhizobium japonicum]
Application: synthesis (D-NCAase has wide applications particularly in the pharmaceutical industry, since it catalyzes the production of D-amino acids such as D-p-hydroxyphenylglycine (D-HPG), an intermediate in the synthesis of beta-lactam antibiotics, such as penicillins, cephalosporins and amoxicillin) [Bradyrhizobium japonicum]
Names used: BJS_06659 [Bradyrhizobium japonicum]; D-NCAase [Bradyrhizobium japonicum]; N-carbamoyl-D-amino acid amidohydrolase [Bradyrhizobium japonicum]